Curated chemical-gene interactions, Comparative Toxicogenomics Database
Organism: Mesocricetus auratus

Effects on cell and tissue processes:
- [1-(6-((3-methoxyestra-1,3,5(10)-trien-17-yl)amino)hexyl)-1H-pyrrole-2,5-dione affects ATP biosynthetic process] which affects the abundance of the compound analog, in Pancreas, Insulin-Secreting Cells, Cell Line (PMID 29042286)
- [2-(4-morpholinyl)-8-phenyl-4H-1-benzopyran-4-one affects ATP biosynthetic process] which affects the abundance of the compound analog, in Pancreas, Insulin-Secreting Cells, Cell Line (PMID 29042286)
- [4,5,6,7-tetrabromobenzotriazole affects ATP biosynthetic process] which affects the abundance of the compound analog, in Pancreas, Insulin-Secreting Cells, Cell Line (PMID 29042286)
- [hydroxy-2-naphthalenyl-methyl phosphonic acid trisacetoxymethylester affects ATP biosynthetic process] which affects the abundance of the compound analog, in Pancreas, Insulin-Secreting Cells, Cell Line (PMID 29042286)
- [oxophenylarsine affects ATP biosynthetic process] which affects the abundance of the compound analog, in Pancreas, Insulin-Secreting Cells, Cell Line (PMID 29042286)
- [U 73343 affects ATP biosynthetic process] which affects the abundance of the compound analog, in Pancreas, Insulin-Secreting Cells, Cell Line (PMID 29042286)
- [Wortmannin affects ATP biosynthetic process] which affects the abundance of the compound analog, in Pancreas, Insulin-Secreting Cells, Cell Line (PMID 29042286)

Compound: inositol pentaphosphate (MeSH C013571)
